MYOG (myogenin (myogenic factor 4))
Signalling relations curated in SPIKE. Organism: Homo sapiens.

- Member of: Myo (family)
- Interacts with: SRF (Y2H) [PMID 8617811]; MDFI (IP) [PMID 16713569]